Transport systems of one family in the Transporter Classification Database (Putative transport proteins).

Cytoplasmic male sterility protein of 129 aas and 1 N-terminal TMS, ORF129 (Yamamoto et al. 2008).
Example: ORF129 of Beta vulgaris (Sugar beet)
Protein: B2ZX24 - Putative uncharacterized protein orf129 - Beta vulgaris (Sugar beet) - 1 TMS

ORF129 of 129 aas and 1 or 2 TMSs.
Example: Orf129 of Hevea brasiliensis (Para rubber tree) (Siphonia brasiliensis)
Protein: W6JNH9 - Uncharacterized protein - Hevea brasiliensis (Para rubber tree) - 1 TMS

Orf 121 of 121 aas and 1 or 2 TMSs.
Example: Orf121 of Nicotiana tabacum (Common tobacco)
Protein: orf121c (Q5M9R6) - Uncharacterized protein - Nicotiana tabacum (Common tobacco) - 1 TMS

Mitochondrial ORF100a of 100 aas and 1 TMS.
Example: ORF100a of Capsicum annuum
Protein: YP_009049677.1 - hypothetical protein (mitochondrion) - Capsicum annuum - 1 TMS

Cytoplasmic male sterility-associated protein, ORF168, of 168 aas and 1 or 2 TMSs.
Example: ORF168 of Capsicum annuum (Bell pepper)
Protein: D2CZG7 - Cytoplasmic male sterility-associated protein - Capsicum annuum (Bell pepper) - 2 TMS

Cytoplasmic male sterility associated protein (Cms-1) of 224 aas and 2 TMSs.
Example: Cms-1 of Brassica napus (Rape)
Protein: A8WE90 - Chimeric protein ORF224 (Putative) - Brassica napus (Rape) - 2 TMS

Uncharacterized protein of 187 aas and 2 or 3 TMSs, ORF187.
Example: ORF187 of Oryza sativa (Rice)
Protein: orf187 (Q2F977) - Putative uncharacterized protein orf187 - Oryza sativa subsp. indica (Rice) - 3 TMS

Together, these records describe The Male Sterility-Associated Mitochondrial Protein (MSMP) Family (TC 9.B.94).